Regulon: PaaX regulon
Organism: Escherichia coli K-12 MG1655
Source: RegulonDB 14.5
Regulator type: transcription factor
Targets: 14 genes (0 activated, 14 repressed, 0 both)
Site symmetry: inverted-repeat
Sequences: binding site in capitals, flanks in lower case
The "phenylacetic acid" regulator , PaaX, is a transcriptional repressor that participates in controlling transcriptional regulation of genes involved in the catabolism of an aromatic compound, phenylacetic acid (PA) . When PaaX is overexpressed, it causes elevated levels of mutations in the genome; therefore, it is a candidate to regulate DNA replication, recombination, or repair . PaaX contains a helix-turn-helix motif for DNA binding that is similar to the motif found in the N terminal of members of the GntR family of transcriptional regulators . Members of this family share similar N-terminal DNA-binding domains but are classified into four subfamilies according to their divergence in their C-terminal domains, which are involved in effector binding and oligomerization . Homology with PaaX has been found in other bacteria, such as Pseudomonas putida, Bacillus halodurans, and Arthrobacter sp., among others . The majority of work concerning PaaX has been done in E.
Encoded by: paaX
Also called: YdbY; PaaX
Active forms: DNA-binding transcriptional repressor PaaX
Inactive forms: PaaX-phenylacetyl-CoA
Effectors that inactivate it: phenylacetyl-CoA

Regulated transcription units and genes:
- paaXY (promoter paaXp, sigma70): paaX, DNA-binding transcriptional repressor PaaX; paaY, 2-hydroxycyclohepta-1,4,6-triene-1-carboxyl-CoA thioesterase
    repressor, site acctgtgctaTGATTCATAAATCACAACAATAACAACAGACTGAAGCGaatgagtaaa at 10.5 from the transcription start; strong evidence (a person inferred or reviewed a computer inference of sequence function based on similarity to a consensus sequence.; binding of purified proteins). PMID 24983528
- paaABCDEFGHIJK (promoter paaAp, sigma70): paaA, phenylacetyl-CoA 1,2-epoxidase, monooxygenase subunit; paaB, phenylacetyl-CoA 1,2-epoxidase subunit B; paaC, phenylacetyl-CoA 1,2-epoxidase, structural subunit; paaD, phenylacetate degradation protein; paaE, phenylacetyl-CoA 1,2-epoxidase, reductase subunit; paaF, putative 2,3-dehydroadipyl-CoA hydratase; paaG, putative ring 1,2-epoxyphenylacetyl-CoA isomerase (oxepin-CoA forming); paaH, 3-hydroxyadipyl-CoA dehydrogenase; paaI, phenylacetyl-CoA thioesterase; paaJ, β-ketoadipyl-CoA thiolase; paaK, phenylacetate-CoA ligase
    repressor, site taaaacaatgTGATTCGTGTTTTTAATTAATTCACGAAAACTGGAATCGtaaaggtgat at 30.0 from the transcription start; confirmed evidence (a person inferred or reviewed a computer inference of sequence function based on similarity to a consensus sequence.; binding of cellular extracts; site mutation; gene expression analysis; high-throughput dna affinity purification (dap) sequencing). PMID 10766858, 15159386, 34824476
- paaZ (promoter paaZp): paaZ, fused 3-oxo-5,6-dehydrosuberyl-CoA semialdehyde dehydrogenase and oxepin-CoA hydrolase
    repressor, site ttgctttttaTGATTCGCGATTTAACTATTAGCAACAGAAATGTGAAACAtctggagagt at -6.5 from the transcription start; confirmed evidence (a person inferred or reviewed a computer inference of sequence function based on similarity to a consensus sequence.; binding of cellular extracts; site mutation; gene expression analysis; high-throughput dna affinity purification (dap) sequencing). PMID 10766858, 15159386, 34824476
